Pathway figure: Induction and application of ferroptosis in cancer therapy
Paper: Induction and application of ferroptosis in cancer therapy. Qing Nie, et al. Cancer Cell Int. 2022;22:12. PMC8742449, F5
Text mining of the figure suggests these Homo sapiens genes: IFNGR2, STAT1, IFNG, JAK1, JAK2, IFNGR1, SLC7A11, SLC3A2, GPX4, STAT3, RAB27A, AGER, IL10, ARG1, ATG5, TGFB1
Text mining of the figure suggests these Mus musculus genes: Ifngr2, Stat1, Ifng, Jak1, Jak2, Ifngr1, Slc7a11, Slc3a2, Gpx4, Stat3, Rab27a, Ager, Il10, Arg1, Atg5, Tgfb1

Caption: Dual role of ferroptosis in tumor immunity. a CD8+ T cell-mediated IFNG release inhibits SLC7A11 expression in cancer cells through activation of the STAT1 pathway, thereby inducing tumor cell ferroptosis. b Ferroptotic cancer cell-mediated KRASG12D release increases M2 macrophage polarization through activation of the STAT3 pathway, thereby limiting antitumor immunity
